1-methyl-2-phenylindole
Homo sapiens, Comparative Toxicogenomics Database, MeSH C520322

Interactions in context:
- 1-methyl-2-phenylindole binds to and results in increased activity of NR1I2 protein (PMID 20869355)
- 1-methyl-2-phenylindole binds to and results in decreased activity of NR1I3 protein alternative form (PMID 20869355)
